acresorbicillinol C biosynthetic gene cluster (FunBGCs FBGC00692)

Organism: Hapsidospora chrysogenum ATCC 11550
Core enzymes: NR-PKS, HR-PKS

Genes, in cluster order
- acsorA (ACRE_048180; KFH44396.1; 2600 aa, -): polyketide synthase AcsorA
- acsorB (ACRE_048170; KFH44362.1; 2649 aa, +): polyketide synthase AcsorB
- acsorC (ACRE_048160; KFH44392.1; 452 aa, +): FAD-dependent monooxygenase AcsorC
- acsorR1 (ACRE_048150; KFH44401.1; 648 aa, -): transcription factor AcsorR1
- acsorE (ACRE_048140; KFH44390.1; 279 aa, -): alpha/beta hydrolase AcsorE
- acsorT (ACRE_048130; KFH44385.1; 519 aa, -): major facilitator superfamily transporter AcsorT
- acsorR2 (ACRE_048120; KFH44394.1; 684 aa, +): transcription factor AcsorR2
- acsorD (ACRE_048110; KFH44377.1; 584 aa, -): FAD-linked oxidoreductase AcsorD

References: PMID 35628785, PMID 38214302, doi:10.3390/jof8050530